EC 4.1.1.59: gallate decarboxylase (BRENDA)
Reaction: 3,4,5-Trihydroxybenzoate = 1,2,3-trihydroxybenzene + CO2
Class: Lyases > Carbon-carbon lyases > Carboxy-lyases
Synonyms: Decarboxylase, gallate, Gallic acid decarboxylase, GD, LpdC, GADC
BRENDA pathways: gallate degradation
KEGG pathways: Aminobenzoate degradation; Benzoate degradation; Microbial metabolism in diverse environments
MetaCyc pathways: gallate degradation III (anaerobic)

Protein in Pantoea agglomerans: i.e. Enterobacter agglomerans, strain T71 [Zeida 1998]
Substrates and products in Pantoea agglomerans: 3,4,5-Trihydroxybenzoate -> Pyrogallol + CO2 (reverse reaction not catalyzed) [Zeida 1998]
Metals and ions in Pantoea agglomerans: Iron (required as cofactor, contains 0.8 mol of iron per mol of enzyme subunit) [Zeida 1998]
Inhibitors (-) in Pantoea agglomerans: (NH4)2S2O8 [Zeida 1998]; 1,10-phenanthroline [Zeida 1998]; 2,2'-bipyridyl [Zeida 1998]; Ag2SO4 [Zeida 1998]; CuCl2 [Zeida 1998]; Cuprizone [Zeida 1998]; EDTA [Zeida 1998]; FeCl2 (slight) [Zeida 1998]; FeCl3 (slight) [Zeida 1998]; H2O2 [Zeida 1998]; HgCl2 [Zeida 1998]; K2CrO4 [Zeida 1998]; KCN [Zeida 1998]; NaNO3 [Zeida 1998]; p-chloromercuribenzoate [Zeida 1998]
KM in Pantoea agglomerans: 0.96 mM for 3,4,5-Trihydroxybenzoate [Zeida 1998]
Specific activity in Pantoea agglomerans: 150 µmol/min/mg [Zeida 1998]
Subunits in Pantoea agglomerans: hexamer (6 * 57000, SDS-PAGE) [Zeida 1998]
Molecular weight in Pantoea agglomerans: 57000 Da (6 * 57000, SDS-PAGE) [Zeida 1998]; 320000 Da (gel filtration) [Zeida 1998]
pH optimum in Pantoea agglomerans: 6 [Zeida 1998]
Temperature optimum in Pantoea agglomerans: 50 °C [Zeida 1998]
pH stability in Pantoea agglomerans: 6-10 (stable in the range) [Zeida 1998]
Thermal stability in Pantoea agglomerans: 50 °C (stable below) [Zeida 1998]
Storage in Pantoea agglomerans: -20°C, 50 mM potassium phosphate buffer, pH 6.0, containing glycerol and reducing agents, stable for 3 weeks [Zeida 1998]
Oxidation stability in Pantoea agglomerans: oxygen-sensitive enzyme [Zeida 1998]
Application in Pantoea agglomerans: synthesis (synthesis of pyrogallol from readily available tannic acid by using the combined action of gallate decarboxylase and tannase in a two-enzyme resting cell bioconversion) [Zeida 1998]

Protein in Blastobotrys adeninivorans: A0A060TAG5 [Meier 2017]
Substrates and products in Blastobotrys adeninivorans: gallic acid -> pyrogallol + CO2 [Meier 2017]; no substrtaes: 3-hydroxybenzoic acid, 4-hydroxybenzoic acid, 2,3-dihydroxybenzoic acid, 2,4-dihydroxybenzoic acid and 2,5-dihydroxybenzoic acid [Meier 2017]; protocatechuic acid -> catechol + CO2 [Meier 2017]
Activators (+) in Blastobotrys adeninivorans: ascorbic acid (1 mM, 107% of initial activity) [Meier 2017]; dithiothreitol (1 mM, 116% of initial activity) [Meier 2017]; EDTA (1 mM, 146% of initial activity) [Meier 2017]
Inhibitors (-) in Blastobotrys adeninivorans: Co2+ (1 mM, 73% loss of activity) [Meier 2017]; Cu2+ (1 mM, 96% loss of activity) [Meier 2017]; Fe2+ (1 mM, complete loss of activity) [Meier 2017]; Fe3+ (1 mM, 76% loss of activity) [Meier 2017]; Ni2+ (1 mM, complete loss of activity) [Meier 2017]; thiosulfate (1 mM, 15% loss of activity) [Meier 2017]
KM in Blastobotrys adeninivorans: 0.7 mM for gallic acid (pH 6.2, 40°C) [Meier 2017]; 3.2 mM for protocatechuic acid (pH 6.2, 40°C) [Meier 2017]
kcat in Blastobotrys adeninivorans: 42 s-1 for gallic acid (pH 6.2, 40°C) [Meier 2017]; 44 s-1 for protocatechuic acid (pH 6.2, 40°C) [Meier 2017]
Specific activity in Blastobotrys adeninivorans: 5.9 µmol/min/mg (pH 6.2, 40°C) [Meier 2017]
Function in Blastobotrys adeninivorans: physiological function (a gene deletion mutant is not able to grow on medium with gallic acid as carbon source but can grow in presence of protocatechuic acid) [Meier 2017]
Expression in Blastobotrys adeninivorans: up-regulated (expression is induced by gallic acid and protocatechuic acid) [Meier 2017]
Subunits in Blastobotrys adeninivorans: x * 27300, calculated from sequence, x * 25000, SDS-PAGE, recombinant protein [Meier 2017]
Molecular weight in Blastobotrys adeninivorans: 27100 Da (gel filtration) [Meier 2017]
pH optimum in Blastobotrys adeninivorans: 6.2 [Meier 2017]
pH range in Blastobotrys adeninivorans: 5.6-7.1 (more than 80% of maximum activity) [Meier 2017]
Temperature optimum in Blastobotrys adeninivorans: 40 °C [Meier 2017]
Temperature range in Blastobotrys adeninivorans: 25-45 °C (more than 80% of maximum activity) [Meier 2017]
Thermal stability in Blastobotrys adeninivorans: 4-30 °C (stable within) [Meier 2017]; 35 °C (24 h, 60% loss of activity) [Meier 2017]; 40 °C (stable for 7 h, rapid loss of activity thereafter) [Meier 2017]

Protein in Citrobacter freundii / Enterobacter cloacae: studied in [Li 2016]
Substrates and products in Citrobacter freundii / Enterobacter cloacae: gallic acid -> pyrogallol + CO2 [Li 2016]
Metals and ions in Citrobacter freundii / Enterobacter cloacae: Ca2+ (activation in decreasing order: Mg2+, Sn2+, Cu2+, Zn2+, K+, Ca2+, Fe2+) [Li 2016]; Cu2+ (activation in decreasing order: Mg2+, Sn2+, Cu2+, Zn2+, K+, Ca2+, Fe2+) [Li 2016]; Fe2+ (activation in decreasing order: Mg2+, Sn2+, Cu2+, Zn2+, K+, Ca2+, Fe2+) [Li 2016]; K+ (activation in decreasing order: Mg2+, Sn2+, Cu2+, Zn2+, K+, Ca2+, Fe2+) [Li 2016]; Mg2+ (activation in decreasing order: Mg2+, Sn2+, Cu2+, Zn2+, K+, Ca2+, Fe2+) [Li 2016]; Sn2+ (activation in decreasing order: Mg2+, Sn2+, Cu2+, Zn2+, K+, Ca2+, Fe2+) [Li 2016]; Zn2+ (activation in decreasing order: Mg2+, Sn2+, Cu2+, Zn2+, K+, Ca2+, Fe2+) [Li 2016]
Inhibitors (-) in Citrobacter freundii / Enterobacter cloacae: EDTA (inhibitory effect in decreasing order: EDTA, SDS, Triton X-100, Tween 20) [Li 2016]; SDS (inhibitory effect in decreasing order: EDTA, SDS, Triton X-100, Tween 20) [Li 2016]; Triton X-100 (inhibitory effect in decreasing order: EDTA, SDS, Triton X-100, Tween 20) [Li 2016]; Tween 20 (inhibitory effect in decreasing order: EDTA, SDS, Triton X-100, Tween 20) [Li 2016]
pH optimum in Citrobacter freundii / Enterobacter cloacae: 6 (assay at) [Li 2016]
Temperature optimum in Citrobacter freundii / Enterobacter cloacae: 35 °C (assay at) [Li 2016]

Protein in Citrobacter sp.: studied in [Yoshida 1982]
Natural substrates and products in Citrobacter sp.: 3,4,5-Trihydroxybenzoate -> ? (inducible by protocatechuic acid, 3,5-dihydroxybenzoate, and 3-hydroxybenzoate) [Yoshida 1982]
Substrates and products in Citrobacter sp.: 3,4,5-Trihydroxybenzoate -> Pyrogallol + CO2 [Yoshida 1982]
KM in Citrobacter sp.: 3.3 mM for 3,4,5-Trihydroxybenzoate [Yoshida 1982]
pH optimum in Citrobacter sp.: 6 [Yoshida 1982]
Stability in Citrobacter sp.: crude enzyme is very unstable, several attempts to purify the enzyme have so far been unsuccessful [Yoshida 1982]; dilution and dialysis completely inactivates [Yoshida 1982]
Storage in Citrobacter sp.: 5°C, 90% loss of activity after 2 days, crude enzyme [Yoshida 1982]

Protein in Aspergillus niger: studied in [Srivastava 2011]
Natural substrates and products in Aspergillus niger: gallic acid -> pyrogallol + CO2 [Srivastava 2011]
Activators (+) in Aspergillus niger: (NH4)2S2O8 (there is an activity increase of 52.7% in the presence of (NH4)2S2O8) [Srivastava 2011]; CuCl2 [Srivastava 2011]; not influenced by KCrO4 [Srivastava 2011]
Names used in Aspergillus niger: GADC [Srivastava 2011]; Gallic acid decarboxylase [Srivastava 2011]

Protein in Streptococcus gallolyticus: type strain 2.2, formerly Streptococcus caprinus [O'Donovan 2001]
Natural substrates and products in Streptococcus gallolyticus: 3,4,5-Trihydroxybenzoate -> Pyrogallol + CO2 (i.e. gallic acid, involved in degradation of tannic acid, a mechanism to reduce the inhibitory effect of tannins on cell growth) [O'Donovan 2001]
Substrates and products in Streptococcus gallolyticus: 3,4,5-Trihydroxybenzoate -> Pyrogallol + CO2 (i.e. gallic acid) [O'Donovan 2001]
Activators (+) in Streptococcus gallolyticus: enzyme activity is elevated in presence of tannic acid or gallic acid in growth medium, but not of other phenolic acids [O'Donovan 2001]
pH optimum in Streptococcus gallolyticus: 6.8 (assay at) [O'Donovan 2001]
Temperature optimum in Streptococcus gallolyticus: 25 °C (assay at) [O'Donovan 2001]

Protein in Lactiplantibacillus plantarum: studied in [Jimenez 2013]
Substrates and products in Lactiplantibacillus plantarum: gallic acid -> ? [Jimenez 2013]; protocatechuic acid -> ? [Jimenez 2013]
Cloning in Lactiplantibacillus plantarum: expressed in Escherichia coli strain JW2308-4 [Jimenez 2013]
Purification in Lactiplantibacillus plantarum: Talon Superflow resin column chromatography, and gel filtration [Jimenez 2013]
Names used in Lactiplantibacillus plantarum: LpdC [Jimenez 2013]

Protein in Klebsiella aerogenes: i.e. Aerobacter aerogenes [Grant 1969]
Natural substrates and products in Klebsiella aerogenes: 3,4,5-Trihydroxybenzoate -> ? (constitutive enzyme) [Grant 1969]
Substrates and products in Klebsiella aerogenes: 3,4,5-Trihydroxybenzoate -> Pyrogallol + CO2 [Grant 1969]
pH optimum in Klebsiella aerogenes: 5.8 [Grant 1969]
pH range in Klebsiella aerogenes: 5-7 (pH 5.0: about 55% of maximal activity, pH 7.0: about 40% of maximal activity) [Grant 1969]

Protein in Eubacterium oxidoreducens: studied in [Krumholz 1987]; wild-type and mutant strain; no activity in the strains C14-17 and C15-41 [Haddock 1993]
Natural substrates and products in Eubacterium oxidoreducens: 3,4,5-Trihydroxybenzoate -> ? (enzyme is involved in aromatic catabolism) [Krumholz 1987]; 3,4,5-Trihydroxybenzoate -> ? (constitutive enzyme) [Haddock 1993]
Substrates and products in Eubacterium oxidoreducens: 3,4,5-Trihydroxybenzoate -> Pyrogallol + CO2 [Krumholz 1987, Haddock 1993]

Protein in Rahnella aquatilis: 2 strains, YL-1 and ML-1, isolated from the phyllosphere of green leaves of Rosa rugosa [Hashidoko 2002]
Natural substrates and products in Rahnella aquatilis: 3,4,5-Trihydroxybenzoate -> Pyrogallol + CO2 (i.e. gallic acid, substrate-inducible enzyme activity) [Hashidoko 2002]
Substrates and products in Rahnella aquatilis: 3,4,5-Trihydroxybenzoate -> Pyrogallol + CO2 (i.e. gallic acid) [Hashidoko 2002]
Temperature optimum in Rahnella aquatilis: 25 °C (assay at) [Hashidoko 2002]
Names used in Rahnella aquatilis: GD [Hashidoko 2002]

Protein in Pelobacter acidigallici: studied in [Samain 1986, Brune 1992]
Natural substrates and products in Pelobacter acidigallici: 3,4,5-Trihydroxybenzoate -> ? (enzyme is involved in modification of aromatic substrates and in ring cleavage) [Brune 1992]
Substrates and products in Pelobacter acidigallici: 3,4,5-Trihydroxybenzoate -> Pyrogallol + CO2 [Samain 1986, Brune 1992]
Metals and ions in Pelobacter acidigallici: Mg2+ (dependent on, Km: 5 mM) [Brune 1992]

Protein in Citrobacter sp. 64-1: studied in [Yoshida 1982]
Natural substrates and products in Citrobacter sp. 64-1: 3,4,5-Trihydroxybenzoate -> ? (inducible by protocatechuic acid, 3,5-dihydroxybenzoate, and 3-hydroxybenzoate) [Yoshida 1982]
Substrates and products in Citrobacter sp. 64-1: 3,4,5-Trihydroxybenzoate -> Pyrogallol + CO2 [Yoshida 1982]

Natural substrates and products in Eubacterium oxidoreducens G-41: 3,4,5-Trihydroxybenzoate -> ? (enzyme is involved in aromatic catabolism) [Krumholz 1987]
Substrates and products in Eubacterium oxidoreducens G-41: 3,4,5-Trihydroxybenzoate -> Pyrogallol + CO2 [Krumholz 1987]

Natural substrates and products in Pelobacter acidigallici MaGal 2: 3,4,5-Trihydroxybenzoate -> ? (enzyme is involved in modification of aromatic substrates and in ring cleavage) [Brune 1992]
Substrates and products in Pelobacter acidigallici MaGal 2: 3,4,5-Trihydroxybenzoate -> Pyrogallol + CO2 [Brune 1992]

Protein in Citrobacter freundii CICC 22001 / Enterobacter cloacae CICC 10017 / Enterobacter cloacae CICC 22001: studied in [Li 2016]
Substrates and products in Citrobacter freundii CICC 22001 / Enterobacter cloacae CICC 10017 / Enterobacter cloacae CICC 22001: gallic acid -> pyrogallol + CO2 [Li 2016]

Protein in no activity in Erwinia rhapontici / no activity in Klebsiella terrigena / no activity in Pantoea agglomerans: studied in [Hashidoko 2002]

References:
[Grant 1969] Grant, D.J.W.; Patel, J.C. The non-oxidative decarboxylation of p-hydroxybenzoic acid, gentisic acid, protocatechuic acid and gallic acid by Klebsiella aerogenes (Aerobacter aerogenes) (1969), Antonie van Leeuwenhoek, 35, 325-343.
[Yoshida 1982] Yoshida, H.; Tani, Y.; Yamada, H. Isolation and identification of a pyrogallol producing bacterium from soil (1982), Agric. Biol. Chem., 46, 2539-2546.
[Samain 1986] Samain, E.; Albagnac, G.; Dubourguier, H.C. Initial steps of catabolism of trihydroxybenzenes in Pelobacter acidigallici (1986), Arch. Microbiol., 144, 242-244.
[Krumholz 1987] Krumholz, L.R.; Crawford, R.L.; Hemling, M.E.; Bryant, M.P. Metabolism of gallate and phloroglucinol in Eubacterium oxidoreducens via 3-hydroxy-5-oxohexanoate (1987), J. Bacteriol., 169, 1886-1890.
[Haddock 1993] Haddock, J.D.; Ferry, J.G. Initial steps in the anaerobic degradation of 3,4,5-trihydroxybenzoate by Eubacterium oxidoreducens: characterization of mutants and role of 1,2,3,5-tetrahydroxybenzene (1993), J. Bacteriol., 175, 669-673.
[Zeida 1998] Zeida, M.; Wieser, M.; Yoshida, T.; Sugio, T.; Nagasawa, T. Purification and characterization of gallic acid decarboxylase from Pantoea agglomerans T71 (1998), Appl. Environ. Microbiol., 64, 4743-4747.
[Brune 1992] Brune, A.; Schink, B. Phloroglucinol pathway in the strictly anaerobic Pelobacter acidigallici: fermentation of trihydroxybenzenes to acetate via triacetic acid (1992), Arch. Microbiol., 157, 417-424.
[Hashidoko 2002] Hashidoko, Y.; Itoh, E.; Yokota, K.; Yoshida, T.; Tahara, S. Characterization of five phyllosphere bacteria isolated from Rosa rugosa leaves, and their phenotypic and metabolic properties (2002), Biosci. Biotechnol. Biochem., 66, 2474-2478.
[O'Donovan 2001] O'Donovan, L.; Brooker, J.D. Effect of hydrolysable and condensed tannins on growth, morphology and metabolism of Streptococcus gallolyticus (S. caprinus) and Streptococcus bovis (2001), Microbiology, 147, 1025-1033.
[Jimenez 2013] Jimenez, N.; Curiel, J.A.; Reveron, I.; de Las Rivas, B.; Munoz, R. Uncovering the Lactobacillus plantarum WCFS1 gallate decarboxylase involved in tannin degradation (2013), Appl. Environ. Microbiol., 79, 4253-4263.
[Srivastava 2011] Srivastava, A.; Kar, R. Production of gallic acid by immobilized Aspergillus niger using polyurethane foam as solid support (2011), Int. J. Food Eng., 7, 0000.
[Li 2016] Li, W.; Wang, C.; Zhang, C.; Ye, J. Screen the strains of producing gallic acid decarboxylase and enzymic activities (2016), Chem. Eng. (China), 44, 1-6 .
[Meier 2017] Meier, A.; Worch, S.; Boer, E.; Hartmann, A.; Mascher, M.; Marzec, M.; Scholz, U.; Riechen, J.; Baronian, K.; Schauer, F.; Bode, R.; Kunze, G. Agdc1p - a gallic acid decarboxylase involved in the degradation of tannic acid in the yeast Blastobotrys (Arxula) adeninivorans (2017), Front. Microbiol., 8, 1777 .